# MYG1
Organism: Homo sapiens
Identifier: Q9HB07
Protein name: MYG1 exonuclease

Regulation collected from pathway and interaction resources:
Binding partners, no direction known: AGTRAP [HuRI, IntAct; PMID 25416956, 31515488]; ARL6IP1 [HuRI, IntAct; PMID 25416956, 32296183]; CMTM5 [HuRI, IntAct; PMID 25416956, 31515488]

Intercellular roles and location: intracellular